Pathway figure: Functional role of autophagy in gastric cancer
Paper: Functional role of autophagy in gastric cancer. Hao-ran Qian, et al. Oncotarget. 2016 Apr 5;7(14):17641-17651. PMC4951239, F2
Candidate Homo sapiens genes, from OCR of the figure and alias matching: HULC, SIRT1, MTOR, ATG13

Caption: A. Autophagy, regulated by AMPK-mTOR signal pathway, benefits the detached cancer cells to overcome anoikis. mTOR negatively regulates autophagy by inhibiting Atgs such as Atg13 and Atg1 (ULK1/2). B. Upstream factors, such as SIRT1 or HULC, trigger autophagic activation by inducing Atg8 and PE conjugation (LC3-II formation), which subsequently promotes EMT and tumor invasion. C. Autophagy, regulated by Atg6 (Beclin 1) and class III PI3K, enhances tumor angiogenesis. D. Tumor microenvironment, such as hypoxia, starvation, and inflammation, may influence autophagic process, which in turn shapes tumor microenvironment. The autophagy related proteins were highlighted in red. Arrow indicates a stimulatory effect and × indicates an inhibitive effect. AMPK, AMP-activated protein kinase; EMT, epithelial-to-mesenchymal transition; HULC, highly upregulated in liver cancer; LC3, microtubule-associated protein 1 light chain 3; mTOR, mammalian target of rapamycin; PE, phosphatidylethanolamine; PI3K, phosphatidylinositol 3-kinase; SIRT1, silent mating type information regulation 1.
